Type: protein
Organism: Homo sapiens

Targets:
- [this protein] increases the expression of FOXN1 by transcriptional regulation (indirect). PMID 21191399
- [this protein] increases the expression of LAMB2 by transcriptional regulation. PMID 10835276
- [this protein] represses the expression of DSG4 by transcriptional regulation (indirect). PMID 19683850

Regulator: HOXC13
Identifier: P31276
Protein name: Homeobox protein Hox-C13